Kinetic measurements of one enzymatic reaction
Homo sapiens: arachidonate 12-lipoxygenase (EC 1.13.11.31), ALOX12 (P18054). Source: Catalytic properties of human platelet 12-lipoxygenase as compared with the enzymes of other origins (PMID 1851637).
  forward direction; tissue platelet; pH 7, 37 °C; Km(8,11,14-Eicosatrienoate) 3.5e-05 M

Reaction: O2 + 8,11,14-Eicosatrienoate <-> (8Z,10E,14Z)-(12S)-12-Hydroperoxyeicosa-8,10,14-trienoate (SABIO-RK)